A KEGG ortholog group

## Functional classification
- KEGG Orthology (KO) > Brite Hierarchies > Protein families: signaling and cellular processes > Transporters
- Transporters > Solute carrier family (SLC) > SLC7: Cationic amino acid transporter/glycoprotein-associated

Name of this ortholog: solute carrier family 7 (L-type amino acid transporter), member 6
KEGG ortholog K13872
Symbol: SLC7A6

## Genes in model organisms
- Homo sapiens (human): SLC7A6
- Mus musculus (house mouse): Slc7a6
- Rattus norvegicus (rat): Slc7a6
- Danio rerio (zebrafish): slc7a6

## Cross-references
- TC: 2.A.3.8.23

## References
- Torrents D et al. Identification and characterization of a membrane protein (y+L amino acid transporter-1) that associates with 4F2hc to encode the amino acid transport activity y+L. A candidate gene for lysinuric protein intolerance. J Biol Chem 273:32437-45 (1998) PMID:9829974
